MNXR156265: CDP-ethanolamine: diacylglycerol ethanolamine phosphotransferase (16:0/20:4(5Z,8Z,11Z,14Z))

Reaction: 1,2-Diacyl-sn-glycerol(16:0/20:4(5Z,8Z,11Z,14Z)) + CDP-ethanolamine = Phosphatidylethanolamine(16:0/20:4(5Z,8Z,11Z,14Z)) + CMP
Not balanced or not checked.

The same reaction in each source database:
- BiGG ETHAPT_PALM_ARA_c (CDP-ethanolamine: diacylglycerol ethanolamine phosphotransferase (16:0/20:4(5Z,8Z,11Z,14Z))): CMP C9H12N3O8P + H+ + Phosphatidylethanolamine(16:0/20:4(5Z,8Z,11Z,14Z)) = CDPethanolamine C11H19N4O11P2 + 1,2-Diacyl-sn-glycerol(16:0/20:4(5Z,8Z,11Z,14Z))
